Automatic matches of the figure's words to Homo sapiens gene names (unchecked): TFEB, ATG7, ATG12, ATG5, ATG10, TG

Caption: Overview of the autophagy pathway and potential targets for pharmacological modulation. Different extracellular signals such as amino acids, growth factors and insulin, activate mammalian target of rapamycin complex 1 (mTORC1) via PI3K and Akt1 signaling, thereby inhibiting autophagy. However, upon deprivation of nutrients and growth factors, AMP-dependent protein kinase (AMPK) is activated. AMPK inhibits mTORC1, which results in the activation of ULK complex. Interestingly, its activation can also occur independently from mTORC1. ULK complex, in turn, activates class III PI3K via phosphorylation of beclin 1. Subsequently, class III PI3K generates phosphatidylinositol 3-phosphates (PI3P), which are essential for the synthesis of the phagophore membrane. Further membrane elongation involves two ubiquitin-like conjugation systems. In the first system, ATG12 is conjugated to ATG5 via a reaction that involves ATG7 and ATG10. Subsequently, ATG12-ATG5 complex binds to ATG16L. ATG12-ATG5-ATG16L associates with the phagophore. The second system involves the conjugation of LC3 to phosphatidylethanolamine (PE). First, pro-LC3 is processed by Atg4B, which results in cytosolic LC3-I. ATG7 then adds phosphatidylethanolamine (PE) to LC3-I to form LC3-II, which associates with the phagophore membrane. Misfolded proteins and aggregates are tagged with ubiquitin chains, which are a substrate for p62. Protein – p62 complexes aggregate and migrate to the autophagosomal membrane, where p62 interacts with LC3. After the formation of the autophagosome, the outer membrane of the phagosome fuses with a lysosome, thereby forming an autolysosome. Finally, the internal material is degraded by lysosomal enzymes and nutrients and metabolites are recycled. Efflux of cholesterol via ABCA1 transporters is promoted by autophagy. Interestingly, autophagy can be regulated at the transcriptional level. mTORC1 inactivation results in nuclear translocation of transcription factor EB (TFEB). Once in the nucleus, TFEB triggers the transcription of autophagy and lysosomal genes. Moreover, oxidant stress can trigger autophagy by disrupting the interaction between nuclear factor erythroid-derived 2-like 2 (Nrf2) and Kelch-like ECH-associated protein 1 (Keap1). Nrf2 then translocates to the nucleus where it upregulates the transcription of different autophagy-related genes including p62. Additionally, calcium homeostasis plays a role in the autophagy pathway. ER stress causes calcium release, which activates proteases such as death-associated protein kinase (DAPK) and Ca2+/calmodulin-dependent protein kinase kinase β (CaMKKβ). The latter induces autophagy via inhibition of mTORC1 in an AMPK-dependent manner. DAPK induces autophagy by phosphorylating beclin 1 and thereby activating class III PI3K. Autophagy can be stimulated pharmacologically by targeting AMPK using metformin and resveratrol. Rapamycin (or analogs) induce autophagy via mTORC1 inhibition. Induction of transcription of lysosomal and autophagy genes by targeting Nrf2 and TFEB with tert-butylhydroquinone (tBHQ) and trehalose, respectively, is an alternative approach for autophagy induction. Autophagy can be inhibited by targeting class III PI3K with wortmannin and 3-methyladenine. Alternatively, the autophagic process can be blocked by targeting lysosomes with bafilomycin and chloroquine.
Paper: Macrophage Death as a Pharmacological Target in Atherosclerosis. Wim Martinet, et al. Front Pharmacol. 2019;10:306. PMC6458279, F7
Pathway figure: Autophagy pathway and potential targets for pharmacological modulation
